Glycan: (Gal)2 (Glc)1 (GlcNAc)1 (LFuc)1 (Neu5Ac)1
KEGG glycan G05049

Properties
  Mass: 1145
  Composition: (Gal)2 (Glc)1 (GlcNAc)1 (LFuc)1 (Neu5Ac)1

Classification
  Glycan epitopes [br08111.html]

Cross-references
  CCSD
  :
  1027
  1189
  2722
  2725
  13033
  16099
  16101
  17251
  18240
  20299
  21564
  23399
  25248
  26047
  30513
  32820
  38312
  40418
  43484
  43543
  43740
  45709
  45710
  46369
  GlyTouCan:
  G91326YS
  JCGGDB:
  JCGG-STR011377
